ispD (2-C-methyl-D-erythritol 4-phosphate cytidylyltransferase, P9WKG9), Mycobacterium tuberculosis H37Rv

Lipid metabolism enzyme curated in SwissLipids (SLP:000001165). Curated reactions: 1.

1. CTP + H+ + 2-C-methyl-D-erythritol 4-phosphate => diphosphate + 4-CDP-2-C-methyl-D-erythritol (RHEA:13430)